Organism: Coccidioides immitis (strain RS) (Valley fever fungus)

Sub-pathway: D-glyceraldehyde 3-phosphate and acetaldehyde from 2-deoxy-alpha-D-ribose 1-phosphate
Step 2 of 2: Deoxyribose-phosphate aldolase, gene CIMG_00461, UniProt P0CH94, EC 4.1.2.4
  2-deoxy-D-ribose 5-phosphate = D-glyceraldehyde 3-phosphate + acetaldehyde [RHEA:12821]
  Location: Cytoplasm
  Function: Catalyzes a reversible aldol reaction between acetaldehyde and D-glyceraldehyde 3-phosphate to generate 2-deoxy-D-ribose 5-phosphate.

Pathway: 2-deoxy-D-ribose 1-phosphate degradation (carbohydrate degradation) in Coccidioides immitis (strain RS) (Valley fever fungus).
